S-Methyl-L-methionine
KEGG compound C03172

[Properties]
  Formula: C6H14NO2S
  Exact mass: 164.0745
  Mol weight: 164.25

[Reactions]
  S-Adenosyl-L-methionine + L-Methionine <=> S-Adenosyl-L-homocysteine + S-Methyl-L-methionine (R00649, EC 2.1.1.12)
  S-Methyl-L-methionine + L-Selenocysteine <=> L-Methionine + Se-Methyl-L-selenocysteine (R10430, EC 2.1.1.280)
  S-Methyl-L-methionine + L-Homocysteine <=> 2 L-Methionine (R11063, EC 2.1.1.10)
  S-Methyl-L-methionine <=> 3-Aminopropyl(dimethyl)sulfanium (R13449)

[Pathways]
  Sulfur metabolism (map00920)
  Microbial metabolism in diverse environments (map01120)

[Cross-references]
  PubChem: 6054
  ChEBI: 17728
  NIKKAJI: J245.654K
